Organism: Escherichia coli (strain ATCC 8739 / DSM 1576 / NBRC 3972 / NCIMB 8545 / WDCM 00012 / Crooks)

Sub-pathway: GMP from guanine
Step 1 of 1: Xanthine-guanine phosphoribosyltransferase, gene gpt (EcolC_3343), UniProt B1J0Z6, EC 2.4.2.-, 2.4.2.22
  guanine + 5-phospho-alpha-D-ribose 1-diphosphate => GMP + diphosphate [RHEA:25424]
  xanthine + 5-phospho-alpha-D-ribose 1-diphosphate => XMP + diphosphate [RHEA:10800]
  hypoxanthine + 5-phospho-alpha-D-ribose 1-diphosphate => IMP + diphosphate [RHEA:17973]
  Cofactors: Mg(2+)
  Location: Cell inner membrane; Peripheral membrane protein
  Function: Purine salvage pathway enzyme that catalyzes the transfer of the ribosyl-5-phosphate group from 5-phospho-alpha-D-ribose 1-diphosphate (PRPP) to the N9 position of the 6-oxopurines guanine and xanthine to form the corresponding ribonucleotides GMP (guanosine 5'-monophosphate) and XMP (xanthosine 5'-monophosphate), with the release of PPi. To a lesser extent, also acts on hypoxanthine.
  Evidence for the pathway: by sequence model

Pathway: GMP biosynthesis via salvage pathway (purine metabolism) in Escherichia coli (strain ATCC 8739 / DSM 1576 / NBRC 3972 / NCIMB 8545 / WDCM 00012 / Crooks).
